Organism: Homo sapiens
Category: Physiological

Summary
Proline-, glutamic acid-, and leucine-rich protein 1 (PELP1) is a scaffolding protein that functions as a coregulator of several transcription factors and nuclear receptors. Notably, the PELP1 protein has a histone-binding domain, recognizes histone modifications and interacts with several chromatin-modifying complexes. PELP1 serves as a substrate of multitude of kinases, and phosphorylation regulates its functions in various complexes. Further, PELP1 plays essential roles in several pathways including hormonal signaling, cell cycle progression, ribosomal biogenesis, and the DNA damage response. PELP1 expression is upregulated in several cancers, its deregulation contributes to therapy resistance, and it is a prognostic biomarker for breast cancer survival. Recent evidence suggests that PELP1 represents a novel therapeutic target for many hormonal cancers.

Proteins
Estrogen receptor (ESR1, P03372); Proline-, glutamic acid- and leucine-rich protein 1 (PELP1, Q8IZL8); Proto-oncogene tyrosine-protein kinase Src (SRC, P12931); Mitogen-activated protein kinase 3 (MAPK3, P27361); Mitogen-activated protein kinase 1 (MAPK1, P28482); Histone acetyltransferase p300 (EP300, Q09472); CREB-binding protein (CREBBP, Q92793)

Compounds and other labels in the diagram
Activation; Estrogen; Proliferation; Translocates

References
PMID 18571832, PMID 26997260

Pathway: Pelp1 Modulation of Estrogen Receptor Activity (PW120521)